PICALM (phosphatidylinositol binding clathrin assembly protein)
Signalling relations curated in SPIKE. Organism: Homo sapiens.

- Interacts with: NLRP2 (Y2H) [PMID 9531549]